Ligand: Ecm1
Organism: Mus musculus
Protein name: Extracellular matrix protein 1

Receptors in cell-cell communication lists:
Cachd1 (VWFA and cache domain-containing protein 1): listed by Cain 2020, OmniPath ligrecextra, Skelly 2018
Itgb4 (Integrin beta-4): listed by ConnectomeDB2025, LIANA mouse consensus; inferred from the human pair; PMID 29059156